MNXR160817: Phosphatidylinositol specific phospholipase C (20:5(5Z,8Z,11Z,14Z,17Z)/20:5(5Z,8Z,11Z,14Z,17Z))

Reaction: 1,2-Diacyl-sn-glycerol(20:5(5Z,8Z,11Z,14Z,17Z)/20:5(5Z,8Z,11Z,14Z,17Z)) (MNXM1091561) + 1D-myo-inositol 1,4,5-trisphosphate (MNXM1103971) = 1-Phosphatidyl-1D-myo-inositol 4,5-bisphosphate(20:5(5Z,8Z,11Z,14Z,17Z)/20:5(5Z,8Z,11Z,14Z,17Z)) (MNXM1093658) + H2O (WATER)
Not balanced or not checked.

The same reaction in each source database:
- BiGG PIPLC_EPA_EPA_c (Phosphatidylinositol specific phospholipase C (20:5(5Z,8Z,11Z,14Z,17Z)/20:5(5Z,8Z,11Z,14Z,17Z))): H+ + 1D myo Inositol 1 4 5 trisphosphate C6H9O15P3 + 1,2-Diacyl-sn-glycerol(20:5(5Z,8Z,11Z,14Z,17Z)/20:5(5Z,8Z,11Z,14Z,17Z)) = H2O H2O + 1-Phosphatidyl-1D-myo-inositol 4,5-bisphosphate(20:5(5Z,8Z,11Z,14Z,17Z)/20:5(5Z,8Z,11Z,14Z,17Z))
